Transcription factor: PAX1 (paired box 1)
Species: Homo sapiens
Database: OmniPath curated transcription factor targets

Targets, with the resources that list them (1):
- PDGFRA (platelet derived growth factor receptor alpha): CollecTRI, DoRothEA, ExTRI, GEREDB, RegNetwork, TRED, TRRUST; PMID 9826722
